A human signalling or metabolic network element (an asterisk marks a variant)

Definition:
SERPINA6 -- Cortisol

Steps:
(1) SERPINA6 binds Cortisol.

Metabolites:
* Cortisol (C00735)

Genes:
* SERPINA6; serpin family A member 6 (GeneID 866)

Name of this network: Transport of cortisol
KEGG network element N00313, Homo sapiens
Type: Reference

Network maps:
* Steroid hormone biosynthesis (nt06019)

References:
* Cain DW and Cidlowski JA. Immune regulation by glucocorticoids. Nat Rev Immunol 17:233-247 (2017) doi:10.1038/nri.2017.1
* Meyer EJ et al. Corticosteroid-Binding Globulin: A Review of Basic and Clinical Advances. Horm Metab Res 48:359-71 (2016) doi:10.1055/s-0042-108071
* Henley D et al. Cortisol and CBG - Getting cortisol to the right place at the right time. Pharmacol Ther 166:128-35 (2016) doi:10.1016/j.pharmthera.2016.06.020
